SBML model, repository BiGCAT-UM/imd-pathway-curation: WP5189
Converted automatically from a diagram. The converter did not recognize some arrows, so a reaction below may stand for an inhibition or another kind of link.

This pathway shows copper metabolism and translocation for two cell types (enterocytes and hepatocytes), as well as associated disorders for transportation of copper to vesicles. Copper is an essential trace element required for the functioning of metalloenzymes. Copper is ingested through diet, absorbed by enterocytes in the intestinal walls, and sent to hepatocytes via the hepatic portal system.
This pathway model was constructed using chapter 39 of the book "Physician's Guide to the Diagnosis, Treatment, and Follow-Up of Inherited Metabolic Diseases (first edition)" by Blau (ISBN 3642403360)
[-:-] Unknown gpml interaction type: mim-translocation [-:-] Unknown gpml interaction type: mim-translocation [-:-] Unknown gpml interaction type: mim-translocation [-:-] Unknown gpml interaction type: mim-translocation [-:-] Unknown gpml interaction type: mim-translocation [-:-] Unknown gpml interaction type: mim-translocation [-:-] Unknown gpml interaction type: mim-translocation [-:-] Unknown gpml interaction type: mim-translocation [LINE:id57db7fb] Invalid interaction type. [LINE:id521a72a8] Invalid interaction type. [LINE:id6bda39f5] Invalid interaction type. [LINE:id581aa7a9] Invalid interaction type. [LINE:id22f52019] Invalid interaction type. [LINE:id846e8551] Invalid interaction type. [LINE:id5124a4f1] Invalid interaction type. [LINE:idce5b21ed] Invalid interaction type. [ARROW:idb9eb1d59] Invalid interaction type "ARROW" as an output from reaction. [ARROW:ide762a761] Invalid interaction type "ARROW" as an output from reaction. [ARROW:id64276086] Invalid interaction type "ARROW" as an output from reaction. [ARROW:id9ac00151] Invalid interaction type "ARROW" as an output from reaction. [ARROW:id2f51a9e3] Invalid interaction type "ARROW" as an output from reaction. [Label:f1b13] Label cannot be part of reaction. Tranforming to Unknown [Label:dfcfd] Label cannot be part of reaction. Tranforming to Unknown [Label:a0156] Label cannot be part of reaction. Tranforming to Unknown [Label:f0f37] Label cannot be part of reaction. Tranforming to Unknown [Label:c84f9] Label cannot be part of reaction. Tranforming to Unknown [:cc341] Shape can not be part of reaction. Tranforming to Unknown

Compartments: comp_0 (size 1); vesicle
 (size 1); vesicle (size 1); Protein (size 1); default (size 1)

Species
- COPPER (I) ION [default]: symbol species_0; initial 0; CHEBI:49552
- COPPER (I) ION [comp_0]: symbol species_1; initial 0; CHEBI:49552
- ATP7B [comp_0]: symbol species_2; initial 0; Ensembl ENSG00000123191
- ATP7A [default]: symbol species_3; initial 0; Ensembl ENSG00000165240
- COPPER (I) ION [vesicle]: symbol species_4; initial 0; CHEBI:49552
- COPPER (I) ION [vesicle
]: symbol species_5; initial 0; CHEBI:49552
- COPPER (II) ION [default]: symbol species_6; initial 0; CHEBI:29036
- species_7 [comp_0]: initial 0
- Occipital horn syndrome [default]: symbol species_8; initial 0; OMIM:304150
- Wilson disease [comp_0]: symbol species_9; initial 0; OMIM:277900
- CTR1 [comp_0]: symbol species_10; initial 0; Ensembl ENSG00000136868. obtained from SLC31A1
- Menkes disease [default]: symbol species_11; initial 0; OMIM:309400 
- Reductase [default]: symbol species_12; initial 0. The reductase used for copper reduction prior to entering the cell via CTR1 channels for mammals are unknown (5). Two possible RHEA IDs: 22149 and 18702
- DMT1
 [default]: symbol species_13; initial 0; Ensembl ENSG00000110911. SLC11A2 is the gene for DMT1 used in copper uptake
- MEDNIKs disease
 [comp_0]: symbol species_14; initial 0; OMIM:609313
- X-linked distal spinal 
muscular atrophy [default]: symbol species_15; initial 0; OMIM:300489
- DMT1 [comp_0]: symbol species_16; initial 0; Ensembl ENSG00000110911. SLC11A2 is the gene for DMT1 used in copper uptake
- CTR1 [default]: symbol species_17; initial 0; Ensembl ENSG00000136868. obtained from SLC31A1
- COPPER (II) ION [comp_0]: symbol species_18; initial 0; CHEBI:29036

Reactions
1. idf5815d12 (biochemical reaction): COPPER (II) ION [default] => COPPER (I) ION [default]
   catalyst: Reductase [default]
2. id57db7fb: COPPER (I) ION [vesicle] <=> COPPER (I) ION [default]
3. id22f52019: COPPER (I) ION [vesicle
] <=> COPPER (I) ION [default]
4. id6e6d3116 (biochemical reaction): COPPER (II) ION [default] => COPPER (I) ION [default]
   catalyst: Reductase [default]
5. idce5b21ed: COPPER (I) ION [default] <=> COPPER (I) ION [vesicle] + Occipital horn syndrome [default] + X-linked distal spinal 
muscular atrophy [default] + Menkes disease [default]
   catalyst: ATP7A [default]
6. id581aa7a9: COPPER (II) ION [default] <=> COPPER (II) ION [comp_0]
   catalyst: DMT1 [comp_0]
7. id6bda39f5: COPPER (I) ION [default] <=> COPPER (I) ION [comp_0]
   catalyst: CTR1 [comp_0]
8. id846e8551: COPPER (II) ION [default] <=> COPPER (II) ION [default]
   catalyst: species_7 [comp_0]
9. id521a72a8: COPPER (I) ION [comp_0] <=> COPPER (I) ION [vesicle
] + MEDNIKs disease
 [comp_0] + Wilson disease [comp_0]
   catalyst: ATP7B [comp_0]
10. id5124a4f1: COPPER (I) ION [default] <=> COPPER (I) ION [default]
   catalyst: CTR1 [default]